# ZBTB1 (zinc finger and BTB domain containing 1)

Organism: Homo sapiens
Source: PhosphoSitePlus regulatory sites

Modified sites with a known effect (1):
- K265 sumoylation: DGKDSNIkAEFGEKD | function: activity, inhibited | process: transcription, altered | note: reduces transcriptional repressive activity | PMID 20797634

Protein type: C2H2-type zinc finger protein
UniProt: Q9Y2K1
